MNXR104150: SUF [2Fe-2S] Synthesis

Reaction: FADH2 (MNXM1105762) + 2 Fe(2+) (MNXM1370983) + SufBCD scaffold complex (MNXM147307) + 2 SufSE with bound sulfur (MNXM147310) + ATP (MNXM3) + H2O (WATER) = FAD (MNXM1364149) + SufBCD with bound [2Fe-2S] cluster (MNXM147308) + 2 SufSE sulfur acceptor complex (MNXM147309) + ADP (MNXM40333) + phosphate (MNXM9)
Not balanced or not checked.
Compounds:
- FADH2 (MNXM1105762; chebi:58307), C27H33N9O15P2, charge -2, SMILES CC1=CC2=C(C=C1C)N(C[C@H](O)[C@H](O)[C@H](O)COP(=O)([O-])OP(=O)([O-])OC[C@H]1O[C@@H](N3C=NC4=C3N=CN=C4N)[C@H](O)[C@@H]1O)C1=C(N2)C(=O)NC(=O)N1
- Fe(2+) (MNXM1370983; chebi:29033), Fe, charge 2, SMILES [Fe+2]
- SufBCD scaffold complex (MNXM147307; biggM:sufbcd)
- SufSE with bound sulfur (MNXM147310; biggM:sufsesh)
- ATP (MNXM3; chebi:30616), C10H12N5O13P3, charge -4, SMILES NC1=NC=NC2=C1N=CN2[C@@H]1O[C@H](COP(=O)([O-])OP(=O)([O-])OP(=O)([O-])[O-])[C@@H](O)[C@H]1O
- H2O (WATER; mnx:WATER), H2O, charge 0, SMILES [H]O[H]
- FAD (MNXM1364149; chebi:57692), C27H33N9O15P2, charge 0, SMILES CC1=CC2=C(C=C1C)N(C[C@H](O)[C@H](O)[C@H](O)COP(=O)(O)OP(=O)(O)OC[C@H]1O[C@@H](N3C=NC4=C3N=CN=C4N)[C@H](O)[C@@H]1O)C1=NC(=O)NC(=O)C1=N2
- SufBCD with bound [2Fe-2S] cluster (MNXM147308; biggM:sufbcd_2fe2s)
- SufSE sulfur acceptor complex (MNXM147309; biggM:sufse)
- ADP (MNXM40333; chebi:456216), C10H12N5O10P2, charge -3, SMILES NC1=NC=NC2=C1N=CN2[C@@H]1O[C@H](COP(=O)([O-])OP(=O)([O-])[O-])[C@@H](O)[C@H]1O
- phosphate (MNXM9; chebi:43474), HO4P, charge -2, SMILES [H]OP(=O)([O-])[O-]

The same reaction in each source database:
- BiGG S2FE2SS (SUF [2Fe-2S] Synthesis): ADP C10H12N5O10P2 + Flavin adenine dinucleotide oxidized + 7 H+ + Phosphate + SufBCD with bound [2Fe-2S] cluster + 2 SufSE sulfur acceptor complex = ATP C10H12N5O13P3 + Flavin adenine dinucleotide reduced + 2 Fe2+ mitochondria + H2O H2O + SufBCD scaffold complex + 2 SufSE with bound sulfur
